Type: peptide

Targets:
1. C5a1 receptor [C5ar1] (antagonist; pIC50 7.6; mouse; PMID 14570896)
2. C5a2 receptor [C5ar2] (antagonist; pIC50 6.0; mouse; PMID 14570896)

Ligand: A8Δ71-73